# E3 ubiquitin-protein ligase RNF43
KEGG ortholog K15694
Symbol: RNF43
EC: 2.3.2.27

[Pathways]
- Wnt signaling pathway (map04310)

[Diseases]
- Sessile serrated polyposis cancer syndrome (H02795)

[Functional classification]
- KEGG Orthology (KO) > Brite Hierarchies > Protein families: genetic information processing > Ubiquitin system
- Enzymes > 2. Transferases > 2.3  Acyltransferases > 2.3.2  Aminoacyltransferases > 2.3.2.27  RING-type E3 ubiquitin transferase
- Ubiquitin system > Ubiquitin ligases (E3) > Single Ring-finger type E3 > Other single Ring-finger type E3

[Genes in model organisms]
- Homo sapiens (human): RNF43
- Mus musculus (house mouse): Rnf43
- Rattus norvegicus (rat): Rnf43
- Danio rerio (zebrafish): rnf43

[References]
- Sugiura T et al. A cancer-associated RING finger protein, RNF43, is a ubiquitin ligase that interacts with a nuclear protein, HAP95. Exp Cell Res 314:1519-28 (2008) doi:10.1016/j.yexcr.2008.01.013
